Ortholog: type VI secretion system protein ImpC
KEGG ortholog K11900
Symbol: impC

Pathways:
- Biofilm formation - Pseudomonas aeruginosa (map02025)

Functional classification:
- KEGG Orthology (KO) > Brite Hierarchies > Protein families: signaling and cellular processes > Secretion system
- Secretion system > Type VI secretion system > Imp/Vas secretion system core components

Genes in model organisms:
- Pseudomonas aeruginosa PAO1: PA0084, PA1658, PA2366

Cross-references:
- COG: COG3517
- TC: 3.A.23.1

References:
- Filloux A et al. The bacterial type VI secretion machine: yet another player for protein transport across membranes. Microbiology 154:1570-83 (2008) doi:10.1099/mic.0.2008/016840-0
- Coulthurst SJ. The Type VI secretion system - a widespread and versatile cell targeting system. Res Microbiol 164:640-54 (2013) doi:10.1016/j.resmic.2013.03.017
